# Biosynthesis of vancomycin group antibiotics (ec01055)

Organism: Escherichia coli K-12 MG1655
Source: ECMDB

## Proteins
dTDP-glucose 4,6-dehydratase 1 (rfbB, b2041, P37759); dTDP-glucose 4,6-dehydratase 2 (rffG, b3788, P27830)

## Metabolites
4,6-Dideoxy-4-oxo-dTDP-D-glucose; Water; dTDP-D-Glucose